Reaction catalysed:
- butanoate + ATP = butanoyl phosphate + ADP
Rhea reactions: butanoate + ATP = butanoyl phosphate + ADP (RHEA:13585)
Pathways recorded on its proteins:
- Lipid metabolism; butanoate metabolism (7)

Swiss-Prot proteins (48 in 45 organisms):
- Bacillus anthracis: buk (Q81M67)
- Bacillus anthracis (strain A0248): buk (C3P7U3)
- Bacillus anthracis (strain CDC 684 / NRRL 3495): buk (C3LJT8)
- Bacillus cereus (strain 03BB102): buk (C1ERN7)
- Bacillus cereus (strain AH187): buk (B7HNS7)
- Bacillus cereus (strain AH820): buk (B7JM15)
- Bacillus cereus (strain ATCC 10987 / NRS 248): buk (Q731D0)
- Bacillus cereus (strain ATCC 14579 / DSM 31 / CCUG 7414 / JCM 2152 / NBRC 15305 / NCIMB 9373 / NCTC 2599 / NRRL B-3711): buk (Q818T1)
- Bacillus cereus (strain B4264): buk (B7HB35)
- Bacillus cereus (strain G9842): buk (B7IXF5)
- Bacillus cereus (strain Q1): buk (B9IXF8)
- Bacillus cereus (strain ZK / E33L): buk (Q635C1)
- Bacillus cytotoxicus (strain DSM 22905 / CIP 110041 / 391-98 / NVH 391-98): buk (A7GSI3)
- Bacillus mycoides (strain KBAB4) (Bacillus weihenstephanensis): buk (A9VGB0)
- Bacillus subtilis (strain 168): buk (P54532)
- Bacillus thuringiensis subsp. konkukian (strain 97-27): buk (Q6HE00)
- Bacteroides thetaiotaomicron (strain ATCC 29148 / DSM 2079 / JCM 5827 / CCUG 10774 / NCTC 10582 / VPI-5482 / E50): buk (Q8A4P5)
- Caldanaerobacter subterraneus subsp. tengcongensis (strain DSM 15242 / JCM 11007 / NBRC 100824 / MB4) (Thermoanaerobacter tengcongensis): buk1 (Q8R832), buk2 (Q8R828)
- Clostridium acetobutylicum (strain ATCC 824 / DSM 792 / JCM 1419 / IAM 19013 / LMG 5710 / NBRC 13948 / NRRL B-527 / VKM B-1787 / 2291 / W): buk1 (Q45829), buk2 (Q97II1)
- Clostridium beijerinckii (strain ATCC 51743 / NCIMB 8052) (Clostridium acetobutylicum): buk (Q05619)
- Clostridium botulinum (strain Alaska E43 / Type E3): buk (B2UYH0)
- Clostridium botulinum (strain Eklund 17B / Type B): buk (B2TIN4)
- Clostridium pasteurianum: buk (P81337)
- Clostridium perfringens (strain 13 / Type A): buk (P0C2D8)
- Clostridium perfringens (strain ATCC 13124 / DSM 756 / JCM 1290 / NCIMB 6125 / NCTC 8237 / Type A): buk (Q0TMV4)
- Clostridium perfringens (strain SM101 / Type A): buk (Q0SQK0)
- Clostridium tetani (strain Massachusetts / E88): buk (Q890U0)
- Coprothermobacter proteolyticus (strain ATCC 35245 / DSM 5265 / OCM 4 / BT): buk (B5Y8N2)
- Deinococcus radiodurans (strain ATCC 13939 / DSM 20539 / JCM 16871 / CCUG 27074 / LMG 4051 / NBRC 15346 / NCIMB 9279 / VKM B-1422 / R1): buk (Q9RVA9)
- Elusimicrobium minutum (strain Pei191): buk (B2KEH0)
- Enterococcus faecalis (strain ATCC 700802 / V583): buk (Q9RPS7)
- Exiguobacterium artemiae (strain DSM 17290 / CCUG 55495 / CIP 109462 / JCM 13490 / 255-15) (Exiguobacterium sibiricum): buk (B1YLR4)
- Geobacillus stearothermophilus (Bacillus stearothermophilus): buk (P54621)
- Listeria innocua serovar 6a (strain ATCC BAA-680 / CLIP 11262): buk (Q92BY5)
- Listeria monocytogenes serotype 4a (strain HCC23): buk (B8DFV8)
- Listeria monocytogenes serotype 4b (strain CLIP80459): buk (C1L2S6)
- Listeria monocytogenes serotype 4b (strain F2365): buk (Q71ZV2)
- Listeria monocytogenes serovar 1/2a (strain ATCC BAA-679 / EGD-e): buk (Q8Y7B6)
- Listeria welshimeri serovar 6b (strain ATCC 35897 / DSM 20650 / CCUG 15529 / CIP 8149 / NCTC 11857 / SLCC 5334 / V8): buk (A0AIH1)
- Maridesulfovibrio salexigens (strain ATCC 14822 / DSM 2638 / NCIMB 8403 / VKM B-1763) (Desulfovibrio salexigens): buk (C6BVJ0)
- Oceanobacillus iheyensis (strain DSM 14371 / CIP 107618 / JCM 11309 / KCTC 3954 / HTE831): buk (Q8CXE5)
- Oleidesulfovibrio alaskensis (strain ATCC BAA-1058 / DSM 17464 / G20) (Desulfovibrio alaskensis): buk (Q30WM4)
- Phocaeicola vulgatus (strain ATCC 8482 / DSM 1447 / JCM 5826 / CCUG 4940 / NBRC 14291 / NCTC 11154) (Bacteroides vulgatus): buk (A6KZZ5)
- Thermotoga maritima (strain ATCC 43589 / DSM 3109 / JCM 10099 / NBRC 100826 / MSB8): buk1 (Q9X276), buk2 (Q9X278)
- Thermotoga petrophila (strain ATCC BAA-488 / DSM 13995 / JCM 10881 / RKU-1): buk (A5ILI6)

This is EC 2.7.2.7, butyrate kinase.
Class: Transferases (EC 2.-.-.-) > Transferring phosphorus-containing groups (EC 2.7.-.-) > Phosphotransferases with a carboxy group as acceptor (EC 2.7.2.-)
Comments:
- The enzyme from Clostridium sp. also acts, more slowly on pentanoate and propanoate, and on some branched-chain fatty acids (cf. EC 2.7.1.14).
